Organism: Rattus norvegicus
Source: CORUM 5.0

Subunits:
1. Snap25
2. Stx2
3. Syt1
4. Vamp2

Complex: SNARE complex (Snap25, Stx2, Syt1, Vamp2)